Organism: Homo sapiens
Source: CollecTRI2
Regulator class: other regulator or complex
Content: signed links from curated resources and from text mining of abstracts (ExTRI2); counts in brackets are statements of an increase or a decrease

Activated targets (2):
- MAP3K14 (mitogen-activated protein kinase kinase kinase 14): GOA
- NFKBIA (NFKB inhibitor alpha): GOA

Regulator: WNT5A (Wnt family member 5A)
